# hipB regulon

Organism: Escherichia coli K-12 MG1655
Source: CoryneRegNet 7

Repressed targets (3):
Operon starting at b1508
  - hipA (b1507), serine/threonine-protein kinase toxin HipA: experimental (RegulonDB)
  - hipB (b1508), antitoxin/DNA-binding transcriptional repressor HipB: site TTATCCGCTTAAGGGGATAT and TTATCCTTTAGTGAGGATAA and TTATCCGCTCTACGGGATAA and ATATCCGCGATCGCGGATAA, experimental (RegulonDB)
- fadH (b3081), 2,4-dienoyl-CoA reductase: site TATCCGCCCTACATGTGCAATTCCGTAACCTGGATA, experimental (RegulonDB)

Regulator gene: b1508, antitoxin/DNA-binding transcriptional repressor HipB
